MRTFA (myocardin related transcription factor A)
Homo sapiens, PhosphoSitePlus regulatory sites

Protein type: Oncoprotein; Transcription, coactivator/corepressor
UniProt: Q969V6

Modified sites with a known effect (4):
- S454 phosphorylation: TGSTPPVsPTPSERS | function: intracellular localization | process: transcription, altered | note: stimulates MKL1 binding to G-actin and its nuclear export | PMID 18694962; 22139079
- K499 sumoylation: SPLQILVkEEGPRAG | function: sumoylation; intracellular localization | process: transcription, inhibited | PMID 16098147; 36979893
- K576 sumoylation: APLGTPVkQENSFSS | function: sumoylation; intracellular localization | process: transcription, inhibited | PMID 16098147; 36979893
- K624 sumoylation: GPPSVVVkQEALQPE | function: sumoylation; intracellular localization | process: transcription, inhibited | PMID 16098147; 36979893
